Organism: Pseudomonas pavonaceae

Member: Haloalkane dehalogenase, gene dhaA, UniProt P0A3G4, EC 3.8.1.5
  1-haloalkane + H2O = a halide anion + a primary alcohol + H(+) [RHEA:19081] PMID:9687453

Pathway: 1,3-dichloropropene degradation (xenobiotic degradation) in Pseudomonas pavonaceae.
